# AIFM1
Organism: Homo sapiens
Identifier: O95831
Protein name: Apoptosis-inducing factor 1, mitochondrial

Regulation collected from pathway and interaction resources:
1. HSPA1A (Heat shock 70 kDa protein 1A) inhibits AIFM1 [BioGRID, Cui2007, HPRD, Macrophage, SPIKE, Wang; PMID 11533664, 12930708, 16713569]
2. BAK1 (Bcl-2 homologous antagonist/killer) activates AIFM1 [SIGNOR, SPIKE; PMID 23003569, 12232790]
3. BID (BH3-interacting domain death agonist) acts on AIFM1 [Macrophage; PMID 11063743, 15537572]
4. MAP3K1 (Mitogen-activated protein kinase kinase kinase 1) acts on AIFM1 [PhosphoPoint, SPIKE; PMID 14743216, 17145710]
5. MAP3K3 (Mitogen-activated protein kinase kinase kinase 3) acts on AIFM1 [PhosphoPoint, SPIKE; PMID 14743216, 17145710]
6. RIPK3 (Receptor-interacting serine/threonine-protein kinase 3) acts on AIFM1 [PhosphoPoint, SPIKE; PMID 14743216, 17145710]
7. XIAP (E3 ubiquitin-protein ligase XIAP) inhibits AIFM1 [ACSN, BioGRID, SIGNOR; PMID 17967870, 22103349]
8. BAX (Apoptosis regulator BAX) activates AIFM1 [KEGG, SPIKE; PMID 12232790]
9. CASP2 (Caspase-2) activates AIFM1 [SPIKE; PMID 11832478]
10. HSPA1B (Heat shock 70 kDa protein 1B) inhibits AIFM1 [Cui2007, HPRD, SPIKE, Wang; PMID 11533664]
11. PAK5 (Serine/threonine-protein kinase PAK 5) inhibits AIFM1 [PhosphoSite, SIGNOR, Sparser; PMID 33867848]
12. PAK6 (Serine/threonine-protein kinase PAK 6) inhibits AIFM1 [REACH, SIGNOR, Sparser; PMID 33867848]
13. Signalling regulators without a cited paper, each inhibits AIFM1: HSPA4 [Cui2007, Wang]
14. Signalling regulators without a cited paper, each activates AIFM1: PARP1, PPIA [Cui2007, Wang]; SUPV3L1 [Wang]
15. TP53 (Cellular tumor antigen p53) induces transcription of AIFM1 [ExTRI, SIGNOR; PMID 16729031, 23506862]
16. AR (Androgen receptor) regulates transcription of AIFM1 [HTRIdb; PMID 20610535]
17. FOXP3 (Forkhead box protein P3) regulates transcription of AIFM1 [HTRIdb; PMID 20554955]
18. Phosphorylation at Thr281 by PAK6 [REACH, SIGNOR, Sparser; PMID 33867848]; PAK5 [PhosphoSite, SIGNOR, Sparser; PMID 33867848]
19. Binding partners, no direction known: AIFM1 [BioGRID, HINT, Lit-BM-17; PMID 26535916, 17094969, 20111043, 24914854, 27178839, 27818101, 38671223]; CFTR [HINT, SPIKE; PMID 17110338, 26618866, 17145710]; EIF3G [HPRD, IntAct, Lit-BM-17, SPIKE; PMID 17094969]; KANK2 [HINT, IntAct; PMID 22371500, 33961781]; MLF2 [HINT, IntAct, SPIKE; PMID 17353931, 29568061, 17145710]; NOA1 [HPRD, SPIKE; PMID 16169070, 17145710]; SETDB1 [HPRD, SPIKE; PMID 16169070, 16713569]; STC2 [HPRD, SPIKE; PMID 16169070, 16713569]; TSC22D4 [HPRD, Lit-BM-17, SPIKE; PMID 16713569]; TXN [BioGRID, HINT; PMID 26119781, 29568061, 33961781]; WWC1 [HPRD, SPIKE; PMID 16169070, 17145710]

Intercellular roles and location: intracellular, transmembrane, transmembrane predicted
NetPath pathways: Advanced glycation end-products (AGE/RAGE)